A KEGG ortholog group

This ortholog is chlorophenol O-methyltransferase.
KEGG ortholog K28796
Symbol: CMT1
EC: 2.1.1.136
